L-methionine biosynthesis via salvage pathway in Xenopus tropicalis (Western clawed frog) (Silurana tropicalis)

Class: Amino-acid biosynthesis

Sub-pathway: S-methyl-5-thio-alpha-D-ribose 1-phosphate from S-methyl-5'-thioadenosine (phosphorylase route)
Step 1 of 1: S-methyl-5'-thioadenosine phosphorylase, gene mtap, UniProt F6V515, EC 2.4.2.28
  S-methyl-5'-thioadenosine + phosphate => 5-(methylsulfanyl)-alpha-D-ribose 1-phosphate + adenine [RHEA:11852]
  Location: Cytoplasm. Nucleus
  Evidence for the pathway: by sequence model

Sub-pathway: L-methionine from S-methyl-5-thio-alpha-D-ribose 1-phosphate
Step 1 of 6: Methylthioribose-1-phosphate isomerase, gene mri1, UniProt Q0VFN1, EC 5.3.1.23
  5-(methylsulfanyl)-alpha-D-ribose 1-phosphate = 5-(methylsulfanyl)-D-ribulose 1-phosphate [RHEA:19989]
  Location: Cytoplasm. Nucleus
  Evidence for the pathway: by sequence model
Step 2 of 6: Methylthioribulose-1-phosphate dehydratase, gene apip, UniProt Q5FW37, EC 4.2.1.109
  5-(methylsulfanyl)-D-ribulose 1-phosphate = 5-methylsulfanyl-2,3-dioxopentyl phosphate + H2O [RHEA:15549]
  Cofactors: Zn(2+)
  Location: Cytoplasm
  Evidence for the pathway: by sequence model
Step 3 of 6: Enolase-phosphatase E1, gene enoph1, UniProt Q28C69, EC 3.1.3.77
  5-methylsulfanyl-2,3-dioxopentyl phosphate + H2O = 1,2-dihydroxy-5-(methylsulfanyl)pent-1-en-3-one + phosphate [RHEA:21700]
  Cofactors: Mg(2+)
  Location: Cytoplasm. Nucleus
  Function: Bifunctional enzyme that catalyzes the enolization of 2,3-diketo-5-methylthiopentyl-1-phosphate (DK-MTP-1-P) into the intermediate 2-hydroxy-3-keto-5-methylthiopentenyl-1-phosphate (HK-MTPenyl-1-P), which is then dephosphorylated to form the acireductone 1,2-dihydroxy-3-keto-5-methylthiopentene (DHK-MTPene).
  Evidence for the pathway: by sequence model
Step 4 of 6: Enolase-phosphatase E1, gene enoph1, UniProt Q28C69, EC 3.1.3.77
  5-methylsulfanyl-2,3-dioxopentyl phosphate + H2O = 1,2-dihydroxy-5-(methylsulfanyl)pent-1-en-3-one + phosphate [RHEA:21700]
  Cofactors: Mg(2+)
  Location: Cytoplasm. Nucleus
  Function: Bifunctional enzyme that catalyzes the enolization of 2,3-diketo-5-methylthiopentyl-1-phosphate (DK-MTP-1-P) into the intermediate 2-hydroxy-3-keto-5-methylthiopentenyl-1-phosphate (HK-MTPenyl-1-P), which is then dephosphorylated to form the acireductone 1,2-dihydroxy-3-keto-5-methylthiopentene (DHK-MTPene).
  Evidence for the pathway: by sequence model
Step 5 of 6: Acireductone dioxygenase, gene adi1, UniProt Q6DIY2, EC 1.13.11.54, 1.13.11.53
  1,2-dihydroxy-5-(methylsulfanyl)pent-1-en-3-one + O2 = 4-methylsulfanyl-2-oxobutanoate + formate + 2 H(+) [RHEA:24504]
  1,2-dihydroxy-5-(methylsulfanyl)pent-1-en-3-one + O2 = 3-(methylsulfanyl)propanoate + CO + formate + 2 H(+) [RHEA:14161]
  Cofactors: Fe(2+), Ni(2+)
  Location: Cytoplasm. Nucleus. Cell membrane; Peripheral membrane protein; Cytoplasmic side
  Evidence for the pathway: by sequence model
